Drug group: Carbacephem
KEGG drug group DG01711

Class:
- Antibacterial
- DG01710  beta-Lactam antibiotic
- DG01714  Cephalosporin skeleton group

Members:
- Loracarbef
- D08143  Loracarbef (INN)
- D00916  Loracarbef (USP)
